Pathway figure: Interaction network of paeonol and known gastric cancer genes
Paper: Paeonol induces the apoptosis of the SGC-7901 gastric cancer cell line by downregulating ERBB2 and inhibiting the NF-κB signaling pathway. Jun Fu, et al. Int J Mol Med. 2018 Sep;42(3):1473-1483. PMC6089764, F3
Possible Homo sapiens genes, matched automatically to the figure's text: TNFRSF10A, STYK1, PGA5, DCN, DSG2, CASP10, PDK4, CDH17, LCP2, CDH1, ERBB2, IL2, TGFBR2, CASP3, CXCL8, NGFR, IL17A, IL1B, TSC1, CASP8, ICAM1, M6PR, SLC6A2, PTGS2, VCAM1, CFTR, TNFRSF1A, ESRRA, RTN4R, LTB

Caption: Interaction network of paeonol and known GC genes. Paeonol is highlighted in red; the blue boxes represent the target genes directly affected by paeonol; the filled blue circles indicate the known GC-associated genes; other circles indicate indirect targets of paeonol; the red lines represent the direct interactions between paeonol and genes; the light gray dotted lines represent the interactions between genes and genes; the black dotted lines represent the shortest paths of the target genes of paeonol to the known GC-related genes (Dijkstra's algorithm). GC, gastric cancer.
